Betaine biosynthesis via choline pathway in Cereibacter sphaeroides (strain ATCC 17025 / ATH 2.4.3) (Rhodobacter sphaeroides)

Class: Amine and polyamine biosynthesis

Sub-pathway: betaine from betaine aldehyde
Step 1 of 1: Betaine aldehyde dehydrogenase, gene betB (Rsph17025_2311), UniProt A4WUY6, EC 1.2.1.8
  betaine aldehyde + NAD(+) + H2O => glycine betaine + NADH + 2 H(+) [RHEA:15305]
  Cofactors: K(+)
  Function: Involved in the biosynthesis of the osmoprotectant glycine betaine. Catalyzes the irreversible oxidation of betaine aldehyde to the corresponding acid.
  Evidence for the pathway: by sequence model
